N-acetylglucosamine degradation I

Organism: Homo sapiens
Source: HumanCyc (Pathway Commons 12) GLUAMCAT-PWY

Steps in order:

Step 1: N-acetyl-D-glucosamine-6-phosphate + H2O → D-glucosamine-6-phosphate + acetate
Reaction: H2O + N-acetyl-D-glucosamine-6-phosphate -> acetate + D-glucosamine-6-phosphate
Compartment: cytosol
Enzyme or catalyst: Putative N-acetylglucosamine-6-phosphate deacetylase (AMDHD2) [membrane] (EC 3.5.1.25)
Next: step 2

Step 2: D-glucosamine-6-phosphate + H2O ↔ ammonia + D-fructose 6-phosphate + H+
Reaction: H2O + D-glucosamine-6-phosphate <=> ammonia + H+ + D-fructose 6-phosphate
Compartment: cytosol
Enzyme or catalyst: Glucosamine-6-phosphate isomerase 1 (GNPDA1) | Glucosamine-6-phosphate isomerase 2 (GNPDA2) (EC 3.5.99.6)

Members (3): AMDHD2, GNPDA1, GNPDA2